Organism: Vibrio angustum S14
Source: RegPrecise 3
Regulator type: Transcription factor
Regulation mode: repressor (activator)
Size: 7 genes in 3 operons
Method: comparative genomics reconstruction; positions are relative to the first gene's start codon

Regulated operons:
Operon argC-argB-argG-argH
  Sites: TAAACATATAAATGCAAC at -295 (score 3.8); AACGAATAATTTATTGCT at -274 (score 3.7)
  argC (VAS14_21422): N-acetyl-gamma-glutamyl-phosphate reductase (EC 1.2.1.38)
  argB (VAS14_21417): Acetylglutamate kinase (EC 2.7.2.8)
  argG (VAS14_21412): Argininosuccinate synthase (EC 6.3.4.5)
  argH (VAS14_21407): Argininosuccinate lyase (EC 4.3.2.1) / N-acetylglutamate synthase (EC 2.3.1.1)
Operon argA
  Site: TGTTAATTTAAAATCATA at -195 (score 3.9)
  argA (VAS14_20806): N-acetylglutamate synthase (EC 2.3.1.1)
Operon carA-carB
  Site: ATTGCATTTTTATTTTAT at -29 (score 4.4)
  carA (VAS14_07409): Carbamoyl-phosphate synthase small chain (EC 6.3.5.5)
  carB (VAS14_07404): Carbamoyl-phosphate synthase large chain (EC 6.3.5.5)

Regulon: ArgR regulon
Biological process: Arginine biosynthesis; Arginine degradation
Effector: Arginine
Regulator family: ArgR
Regulator locus tag: VAS14_08315
Regulog: ArgR - Vibrionales
